Ortholog: phosphotransacetylase
KEGG ortholog K04020
Symbol: eutD

## Reactions catalysed
* Acetyl-CoA + Orthophosphate <=> CoA + Acetyl phosphate (R00230)

## Pathways
* Pyruvate metabolism (map00620)
* Metabolic pathways (map01100)

## Genes in model organisms
* Escherichia coli K-12 MG1655: eutD

## Cross-references
* COG: COG0280

## References
* Kofoid E et al. The 17-gene ethanolamine (eut) operon of Salmonella typhimurium encodes five homologues of carboxysome shell proteins. J Bacteriol 181:5317-29 (1999) doi:10.1128/JB.181.17.5317-5329.1999
* Brinsmade SR et al. Minimal functions and physiological conditions required for growth of salmonella enterica on ethanolamine in the absence of the metabolosome. J Bacteriol 187:8039-46 (2005) doi:10.1128/JB.187.23.8039-8046.2005
* Brinsmade SR and Escalante-Semerena JC. The eutD gene of Salmonella enterica encodes a protein with phosphotransacetylase enzyme activity. J Bacteriol 186:1890-2 (2004) doi:10.1128/JB.186.6.1890-1892.2004
